MNXR207038: reaction in the MetaNetX namespace

Reaction: L-threonine + L-tryptophan + L-tyrosine = Tryptophanyl-Threonyl-Tyrosine + 2 H2O
Mass and charge balanced.
Compounds:
- L-threonine (MNXM142; chebi:57926), C4H9NO3, charge 0, SMILES C[C@@H](O)[C@H]([NH3+])C(=O)[O-]
- L-tryptophan (MNXM741553; chebi:57912), C11H12N2O2, charge 0, SMILES [NH3+][C@@H](CC1=CNC2=C1C=CC=C2)C(=O)[O-]
- L-tyrosine (MNXM76; chebi:58315), C9H11NO3, charge 0, SMILES [NH3+][C@@H](CC1=CC=C(O)C=C1)C(=O)[O-]
- Tryptophanyl-Threonyl-Tyrosine (MNXM1560789; vmhM:trpthrtyr), C24H28N4O6, charge 0, SMILES CC(O)C(N=C(O)C(N)CC1=CNC2=CC=CC=C12)C(O)=NC(CC1=CC=C(O)C=C1)C(=O)O
- H2O (WATER; mnx:WATER), H2O, charge 0, SMILES [H]O[H]

The same reaction in each source database:
- VMH TRPTHRTYRr: 2 Water + Tryptophanyl-Threonyl-Tyrosine => L-threonine + L-tyrosine + L-tryptophan
